Pakap (MGI:MGI:5141924)
Organism: Mus musculus
Type: Gene Ontology causal activity model

Annotated activities:
- Pakap acts causally upstream of or within actin filament organization [direct assay: PMID 9497389]
- Pakap acts causally upstream of or within intracellular protein localization [physical interaction: PMID 9497389]
- Pakap acts causally upstream of or within cell surface receptor protein serine/threonine kinase signaling pathway [physical interaction: PMID 9497389]
- Pakap has protein kinase A binding; input Prkar2a [physical interaction: PMID 9497389]